Proposed model for TNFA/PKC-mediated up-regulation of LEPRb protein level and cell surface expression
TNF-α Up-Regulates Protein Level and Cell Surface Expression of the Leptin Receptor by Stimulating Its Export via a PKC-Dependent Mechanism. Lixia Gan, et al. Endocrinology. 2012 Dec;153(12):5821-5833. PMC3512064, Fig. 8

Proposed model for TNF-α/PKC-mediated up-regulation of LEPRb protein level and cell surface expression. LEPRb in the biosynthetic pathway (blue) is sorted in the Golgi or trans-Golgi network (the blue oval labeled LEPRb), which directs LEPRb either to vesicles (the blue circle labeled LEPRb) destined to the plasma membrane (PM, light pink) or to a yet-to-be defined degradation compartment (purple hexagon). TNF-α/PKC activation increases the sorting of LEPRb toward the vesicles destined to the plasma membrane and decreases the sorting of LEPRb toward degradation compartment, resulting in concomitant increases in cellular protein level and cell surface expression of LEPRb. Endocytosis of LEPRb and trafficking of endocytic vesicles carrying LEPRb (the orange circle labeled LEPRb) to lysosomes (red and orange circles), which is regulated by endospanins (), are not affected by TNF-α/PKC signaling.

Automatic matches of the figure's words to Homo sapiens gene names (unchecked): PRKCQ, TNF, PRKCE, PRKCA, PRKCI, PRKCD, PRKD3, PRKCH, PRKCG, PRKCB, PRKCZ
